Pathway figure: Strategies for therapeutic intervention of cancer involving FADD
Paper: FADD in Cancer: Mechanisms of Altered Expression and Function, and Clinical Implications. José L Marín-Rubio, et al. Cancers (Basel). 2019 Oct;11(10):1462. PMC6826683, F10
Candidate Homo sapiens genes, from OCR of the figure and alias matching: KRAS, FADD, AURKA, BUB1, PLK1, CCNB1, CCND1, XIAP

Caption: Strategies for therapeutic intervention of cancer involving FADD. (A) In lung cancer, CKIα-mediated phosphorylation of FADD leads to the translocation of S194-P-FADD to the nucleus, where it can induce expression of cyclins B1 and D1 through NF-κB signaling [], or it can interact with key G2/M transition proteins like AURKA, PLK1 or BUB1 [], promoting cell cycle progression and proliferation. Inhibiting KRAS with Lonafarnib, MEK with PD0325901, or CK1α with CKI-7 decreased the abundance of phosphorylated FADD and decreased cell proliferation, apparently due to a loss of interaction between FADD and the G2/M transition proteins. As a result, tumor treated cells would fail to progress through G2/M. (B) Tamoxifen and paclitaxel in breast cancer [] and paclitaxel in prostate cancer [] have been reported to activate the MEKK1/MKK7/JNK pathway, which contributes to FADD phosphorylation. In breast cancer, this results in cell cycle arrest and suppression of cancer growth through p53 stabilization or Bcl-2 phosphorylation. In prostate cancer, phosphorylated FADD in turn upregulates MEKK1 and downstream JNK1 activation, which is essential for sensitization to apoptosis induced by etoposide or cisplatin combined with paclitaxel []. Thus, chemosensitization can be amplified through FADD phosphorylation and the MEKK1/MKK7/JNK1 pathway. (C) In head and neck cancer, the SMAC mimetic Birinapant plus radiation induces tumor regression []. Radiation induces DNA damage and in consequence the intrinsic cell death pathway through mitochondrial release of SMAC. The negative effect of SMAC on IAPs is enhanced by SMAC mimetic Birinapant, resulting in degradation of IAPs to enhance FADD-involving DR-induced apoptosis. In chronic lymphocytic leukemia, the HDAC inhibitor Romidepsin sensitizes tumor cells to TRAIL-induced apoptosis through enhancement of FADD recruitment to the DISC []. In ovarian cancer, the combination of the BH3-mimetic molecule AT-101 with cisplatin strongly sensitize cells towards apoptosis; they inhibit HDAC and DNA methyltransferase (DNMT) enzyme activities and they induce FADD expression among other apoptosis-related genes []. Carboplatin and Nortriptyline also favor FADD expression in tongue carcinoma [] and bladder cancer cells [], respectively.
